Pathway: dTTP biosynthesis
Organism: Francisella tularensis subsp. tularensis (strain FSC 198)

Class: Pyrimidine metabolism

Member: Thymidylate synthase, gene thyA (FTF1229), UniProt Q14H07, EC 2.1.1.45
  dUMP + (6R)-5,10-methylene-5,6,7,8-tetrahydrofolate = 7,8-dihydrofolate + dTMP [RHEA:12104]
  Location: Cytoplasm
  Evidence for the pathway: by sequence model
